Organism: Bacillus subtilis (strain 168)

Member: Probable NADH-dependent butanol dehydrogenase 1, gene yugJ (BSU31370), UniProt O05239, EC 1.1.1.-
Member: Probable NADH-dependent butanol dehydrogenase 2, gene yugK (BSU31360), UniProt O05240, EC 1.1.1.-

Pathway: butanol biosynthesis (alcohol metabolism) in Bacillus subtilis (strain 168).
